MNXR163578: ent-cassadiene hydroxylase

Reaction: ent-cassa-12,15-diene + [Reduced NADPH---hemoprotein reductase] + O2 = ent-cassa-12,15-dien-2beta-ol + [Oxidized NADPH---hemoprotein reductase] + H2O
Not balanced or not checked.
Compounds:
- ent-cassa-12,15-diene (MNXM1107104; chebi:50060), C20H32, charge 0, SMILES C=CC1=CC[C@@H]2[C@H](CC[C@@H]3C(C)(C)CCC[C@@]23C)[C@@H]1C
- [Reduced NADPH---hemoprotein reductase] (MNXM728239; keggC:C03024)
- O2 (MNXM735438; chebi:15379), O2, charge 0, SMILES O=O
- ent-cassa-12,15-dien-2beta-ol (MNXM147757; chebi:138967), C20H32O, charge 0, SMILES C=CC1=CC[C@@H]2[C@H](CC[C@@H]3C(C)(C)C[C@H](O)C[C@@]23C)[C@@H]1C
- [Oxidized NADPH---hemoprotein reductase] (MNXM729103; keggC:C03161)
- H2O (WATER; mnx:WATER), H2O, charge 0, SMILES [H]O[H]
EC numbers: 1.14.14.69 (ent-cassadiene hydroxylase)

The same reaction in each source database:
- KEGG R11982: ent-Cassa-12,15-diene + [Reduced NADPH---hemoprotein reductase] + Oxygen <=> ent-Cassa-12,15-dien-2beta-ol + [Oxidized NADPH---hemoprotein reductase] + H2O
